MNXR123388: nitrate reductase (quinone)

Reaction: 2 PMF (MNXM01) [side 1] + nitrite (MNXM107) [side 2] + a ubiquinone (MNXM731778) [side 2] + H2O (WATER) [side 2] = 2 PMF (MNXM01) [side 2] + a ubiquinol (MNXM732273) [side 2] + nitrate (MNXM732398) [side 2]
Not balanced or not checked. Transport between compartments.
EC numbers: 1.7.5.1 (nitrate reductase (quinone))

The same reaction in each source database:
- MetaCyc RXN0-7124: a ubiquinol [inside] + 2 H+ [inside] + nitrate [inside] => a ubiquinone [inside] + 2 H+ [outside] + nitrite [inside] + H2O [inside]
- ModelSEED rxn44268: 3 H+ [inside] + Nitrate [inside] + Ubiquinols [inside] = H2O [inside] + 2 H+ [outside] + Nitrite [inside] + Ubiquinones [inside]
